S-adenosyl-L-methionine biosynthesis in Pseudomonas entomophila (strain DSM 28517 / CCUG 61470 / CECT 7985 / L48)

Class: Amino-acid biosynthesis

Sub-pathway: S-adenosyl-L-methionine from L-methionine
Step 1 of 1: S-adenosylmethionine synthase, gene metK (PSEEN5026), UniProt Q1I3X6, EC 2.5.1.6
  L-methionine + ATP + H2O = S-adenosyl-L-methionine + phosphate + diphosphate [RHEA:21080]
  Cofactors: Mg(2+), K(+)
  Location: Cytoplasm
  Function: Catalyzes the formation of S-adenosylmethionine (AdoMet) from methionine and ATP. The overall synthetic reaction is composed of two sequential steps, AdoMet formation and the subsequent tripolyphosphate hydrolysis which occurs prior to release of AdoMet from the enzyme.
  Evidence for the pathway: by sequence model
